Organism: Homo sapiens

## Subunits
Four and a half LIM domains protein 1 (FHL1, UniProt Q13642). May have an involvement in muscle development or hypertrophy.
Recombining binding protein suppressor of hairless (RBPJ, UniProt Q06330). Transcriptional regulator that plays a central role in Notch signaling, a signaling pathway involved in cell-cell communication that regulates a broad spectrum of cell-fate determinations. Acts as a transcriptional repressor when it is not associated with Notch proteins. When associated with some NICD product of Notch proteins (Notch intracellular domain), it acts as a transcriptional activator that activates transcription of Notch target genes. Probably represses or activates transcription via the recruitment of chromatin remodeling complexes containing histone deacetylase or histone acetylase proteins, respectively. Specifically binds to the immunoglobulin kappa-type J segment recombination signal sequence. Binds specifically to methylated DNA.
E3 ubiquitin-protein ligase RING1 (RING1, UniProt Q06587), EC 6.3.2.-. Constitutes one of the E3 ubiquitin-protein ligases that mediate monoubiquitination of 'Lys-119' of histone H2A, thereby playing a central role in histone code and gene regulation. H2A 'Lys-119' ubiquitination gives a specific tag for epigenetic transcriptional repression and participates in X chromosome inactivation of female mammals. Essential component of a Polycomb group (PcG) multiprotein PRC1-like complex, a complex class required to maintain the transcriptionally repressive state of many genes, including Hox genes, throughout development. PcG PRC1 complex acts via chromatin remodeling and modification of histones, rendering chromatin heritably changed in its expressibility. Compared to RNF2/RING2, it does not have the main E3 ubiquitin ligase activity on histone H2A, and it may rather act as a modulator of RNF2/RING2 activity.

Enzyme or complex: RBP-Jkappa-RING1-KyoT2 complex